Reaction: (R)-2-Methyl-3-oxopropanoyl-CoA <-> (S)-2-Methyl-3-oxopropanoyl-CoA (SABIO-RK)

Rattus norvegicus: methylmalonyl-CoA epimerase (EC 5.1.99.1).
  (R)-2-Methyl-3-oxopropanoyl-CoA => (S)-2-Methyl-3-oxopropanoyl-CoA; rate law Michaelis-Menten; recombinant; pH 7.5, 30 °C; concentration((R)-2-Methyl-3-oxopropanoyl-CoA) 0 to 0.0002 M, Km((R)-2-Methyl-3-oxopropanoyl-CoA) 0.0001 M, specific enz. activity 0.14 katal g^-1, kcat 4167 s^-1
Rattus norvegicus: methylmalonyl-CoA epimerase (EC 5.1.99.1). Source: Isolation and characterization of DL-methylmalonyl-coenzyme A racemase from rat liver (PMID 2862845).
  (S)-2-Methyl-3-oxopropanoyl-CoA => (R)-2-Methyl-3-oxopropanoyl-CoA; tissue liver; cofactor Co2+; rate law Michaelis-Menten; pH 7.5, 30 °C; concentration((S)-2-Methyl-3-oxopropanoyl-CoA) 0 to 0.0002 M, Km((S)-2-Methyl-3-oxopropanoyl-CoA) 0.0001 M, concentration(Co2+) 0.0001 M, kcat 4167 s^-1
  (S)-2-Methyl-3-oxopropanoyl-CoA => (R)-2-Methyl-3-oxopropanoyl-CoA; tissue liver; cofactor Co2+; rate law Michaelis-Menten; pH 7.5, 30 °C; Km(Co2+) 2e-07 M, concentration((S)-2-Methyl-3-oxopropanoyl-CoA) 0.0002 M, kcat 4167 s^-1, concentration(Co2+) 0 to 0.0001 M